iECW_1372: genome-scale metabolic model of Escherichia coli W
A model in the BiGG Models knowledgebase.

The model has 2782 reactions, 1973 metabolites and 1371 genes. Metabolites by compartment: cytosol 1114, periplasm 474, extracellular space 385.

Subsystems (reactions, genes):
- Extracellular exchange: 384, 0
- Transport, Inner Membrane: 326, 242
- Transport, Outer Membrane Porin: 271, 10
- Glycerophospholipid Metabolism: 246, 24
- Cofactor and Prosthetic Group Biosynthesis: 228, 190
- Alternate Carbon Metabolism: 199, 181
- Nucleotide Salvage Pathway: 140, 77
- Cell Envelope Biosynthesis: 132, 49
- Inorganic Ion Transport and Metabolism: 117, 79
- Lipopolysaccharide Biosynthesis / Recycling: 56, 43
- Membrane Lipid Metabolism: 52, 15
- Oxidative Phosphorylation: 49, 90
- Transport, Outer Membrane: 46, 26
- Arginine and Proline Metabolism: 41, 41
- Murein Recycling: 38, 29
- Unassigned: 27, 37
- Purine and Pyrimidine Biosynthesis: 26, 23
- Tyrosine, Tryptophan, and Phenylalanine Metabolism: 23, 24
- tRNA Charging: 22, 24
- Glycolysis/Gluconeogenesis: 22, 33
- Transport Outer Membrane Porin: 21, 5
- Threonine and Lysine Metabolism: 19, 19
- Reactions with no subsystem: 19, 12
- Valine, Leucine, and Isoleucine Metabolism: 16, 15
- Aromatic Acid Breakdown: 16, 16
- Murein Biosynthesis: 15, 10
- Transport: 15, 13
- Citric Acid Cycle: 14, 21
- Methionine Metabolism: 14, 13
- Cysteine Metabolism: 14, 25
- Glycine and Serine Metabolism: 14, 15
- Nitrogen Metabolism: 13, 16
- Pentose Phosphate Pathway: 12, 12
- Pyruvate Metabolism: 11, 32
- Alanine and Aspartate Metabolism: 10, 13
- Histidine Metabolism: 10, 9
- Methylglyoxal Metabolism: 9, 8
- Folate Metabolism: 9, 10
- 4 hydroxyphenylacetate catabolism: 9, 8
- Lipopolysaccharide Biosynthesis,  Recycling: 9, 5
- Anaplerotic Reactions: 8, 10
- Transport Inner Membrane: 8, 8
- Intracellular demand: 7, 0
- Transport; Inner Membrane: 7, 0
- Glutamate Metabolism: 5, 9
- Exchange: 5, 6
- Biomass and maintenance functions: 4, 2
- Glyoxylate Metabolism: 4, 4
- Alternate Carbon source: 4, 6
- penicillin breakdown: 3, 4
- Lysine Metabolism: 3, 3
- Lipopolysaccharide Biosynthesis Recycling: 2, 6
- Alternate Carbon metabolism: 1, 2
- Transport Outer Membrane: 1, 4
- Translation: 1, 1
- Histidine metabolism: 1, 0
- Tyrosine metabolism: 1, 1
- Tryptophan metabolism: 1, 1
- Phenylalanine Metabolism: 1, 5
- purine metabolism: 1, 1

Biomass reaction E. coli biomass objective function (iJO1366) - WT - with 53.95 GAM estimate: 0.000223 10-Formyltetrahydrofolate [cytosol] + 0.000223 2-Demethylmenaquinol 8 [cytosol] + 2.5e-05 [2Fe-2S] iron-sulfur cluster [cytosol] + 0.000248 [4Fe-4S] iron-sulfur cluster [cytosol] + 0.000223 5-Methyltetrahydrofolate [cytosol] + 0.000279 Acetyl-CoA [cytosol] + 0.000223 Adenosylcobalamin [cytosol] + 0.499149 L-Alanine [cytosol] + 0.000223 S-Adenosyl-L-methionine [cytosol] + 0.28742 L-Arginine [cytosol] + 0.234232 L-Asparagine [cytosol] + 0.234232 L-Aspartate [cytosol] + 54.12 ATP [cytosol] + 0.000116 Bis-molybdopterin guanine dinucleotide [cytosol] + 2e-06 Biotin [cytosol] + 0.004952 Calcium [cytosol] + 0.000223 Chorismate [cytosol] + 0.004952 Chloride [cytosol] + 0.002944 Cardiolipin (tetrahexadecanoyl, n-C16:0) [periplasm] + 0.00229 Cardiolipin (tetrahexadec-9-enoyl, n-C16:1) [periplasm] + 0.00118 Cardiolipin (tetraoctadec-11-enoyl, n-C18:1) [periplasm] + 0.000168 Coenzyme A [cytosol] + 2.4e-05 Co2+ [cytosol] + 0.008151 Core oligosaccharide lipid A [extracellular space] + 0.129799 CTP [cytosol] + 0.000674 Copper [cytosol] + 0.088988 L-Cysteine [cytosol] + 0.024805 DATP [cytosol] + 0.025612 DCTP [cytosol] + 0.025612 DGTP [cytosol] + 0.024805 DTTP [cytosol] + 0.000223 Enterochelin [cytosol] + 0.000223 Flavin adenine dinucleotide oxidized [cytosol] + 0.006388 Fe2+ [cytosol] + 0.007428 Iron (Fe3+) [cytosol] + 0.255712 L-Glutamine [cytosol] + 0.255712 L-Glutamate [cytosol] + 0.595297 Glycine [cytosol] + 0.154187 Glycogen [cytosol] + 0.000223 Reduced glutathione [cytosol] + 0.209121 GTP [cytosol] + 48.7529 H2O [cytosol] + 0.000223 Heme O [cytosol] + 0.092056 L-Histidine [cytosol] + 0.282306 L-Isoleucine [cytosol] + 0.18569 Potassium [cytosol] + 0.437778 L-Leucine [cytosol] + 3e-06 Lipoate (protein bound) [cytosol] + 0.333448 L-Lysine [cytosol] + 3.1e-05 Malonyl CoA [cytosol] + 0.149336 L-Methionine [cytosol] + 0.008253 Magnesium [cytosol] + 0.000223 5,10-Methylenetetrahydrofolate [cytosol] + 0.000658 Manganese [cytosol] + 7e-06 Molybdate [cytosol] + 7e-06 Molybdopterin cytosine dinucleotide [cytosol] + 7e-06 Molybdopterin guanine dinucleotide [cytosol] + 0.000223 Menaquinol 8 [cytosol] + 0.001345 Two linked disacharide tripeptide murein units (uncrosslinked, middle of chain) [periplasm] + 0.000605 Two disacharide linked murein units, tripeptide crosslinked tetrapeptide (A2pm->D-ala) (middle of chain) [periplasm] + 0.005381 Two linked disacharide tetrapeptide murein units (uncrosslinked, middle of chain) [periplasm] + 0.005448 Two disacharide linked murein units, tetrapeptide corsslinked tetrapeptide (A2pm->D-ala) (middle of chain) [periplasm] + 0.000673 Three disacharide linked murein units (tetrapeptide crosslinked tetrapeptide (A2pm->D-ala) & tetrapeptide corsslinked tetrapeptide (A2pm->D-ala)) (middle of chain) [periplasm] + 0.001787 Nicotinamide adenine dinucleotide [cytosol] + 4.5e-05 Nicotinamide adenine dinucleotide - reduced [cytosol] + 0.000112 Nicotinamide adenine dinucleotide phosphate [cytosol] + 0.000335 Nicotinamide adenine dinucleotide phosphate - reduced [cytosol] + 0.012379 Ammonium [cytosol] + 0.000307 Nickel [cytosol] + 0.012366 Phosphatidylethanolamine (dihexadecanoyl, n-C16:0) [cytosol] + 0.031798 Phosphatidylethanolamine (dihexadecanoyl, n-C16:0) [periplasm] + 0.009618 Phosphatidylethanolamine (dihexadec-9enoyl, n-C16:1) [cytosol] + 0.024732 Phosphatidylethanolamine (dihexadec-9enoyl, n-C16:1) [periplasm] + 0.004957 Phosphatidylethanolamine (dioctadec-11-enoyl, n-C18:1) [cytosol] + 0.012747 Phosphatidylethanolamine (dioctadec-11-enoyl, n-C18:1) [periplasm] + 0.005707 Phosphatidylglycerol (dihexadecanoyl, n-C16:0) [cytosol] + 0.004892 Phosphatidylglycerol (dihexadecanoyl, n-C16:0) [periplasm] + 0.004439 Phosphatidylglycerol (dihexadec-9-enoyl, n-C16:1) [cytosol] + 0.003805 Phosphatidylglycerol (dihexadec-9-enoyl, n-C16:1) [periplasm] + 0.002288 Phosphatidylglycerol (dioctadec-11-enoyl, n-C18:1) [cytosol] + 0.001961 Phosphatidylglycerol (dioctadec-11-enoyl, n-C18:1) [periplasm] + 0.180021 L-Phenylalanine [cytosol] + 0.000223 Protoheme [cytosol] + 0.214798 L-Proline [cytosol] + 0.03327 Putrescine [cytosol] + 0.000223 Pyridoxal 5'-phosphate [cytosol] + 0.000223 Ubiquinol-8 [cytosol] + 0.000223 Riboflavin [cytosol] + 0.209684 L-Serine [cytosol] + 0.000223 Siroheme [cytosol] + 0.004126 Sulfate [cytosol] + 0.006744 Spermidine [cytosol] + 9.8e-05 Succinyl-CoA [cytosol] + 0.000223 5,6,7,8-Tetrahydrofolate [cytosol] + 0.000223 Thiamine diphosphate [cytosol] + 0.246506 L-Threonine [cytosol] + 0.055234 L-Tryptophan [cytosol] + 0.133993 L-Tyrosine [cytosol] + 5.5e-05 Undecaprenyl diphosphate [cytosol] + 0.140101 UTP [cytosol] + 0.411184 L-Valine [cytosol] + 0.000324 Zinc [cytosol] => 53.95 ADP [cytosol] + 53.95 H+ [cytosol] + 53.9459 Phosphate [cytosol] + 0.749831 Diphosphate [cytosol]

Biomass reaction E. coli biomass objective function (iJO1366) - core - with 53.95 GAM estimate: 0.000223 10-Formyltetrahydrofolate [cytosol] + 2.6e-05 [2Fe-2S] iron-sulfur cluster [cytosol] + 0.000223 2-Octaprenyl-6-hydroxyphenol [cytosol] + 0.00026 [4Fe-4S] iron-sulfur cluster [cytosol] + 0.513689 L-Alanine [cytosol] + 0.000223 S-Adenosyl-L-methionine [cytosol] + 0.295792 L-Arginine [cytosol] + 0.241055 L-Asparagine [cytosol] + 0.241055 L-Aspartate [cytosol] + 54.1248 ATP [cytosol] + 0.000122 Bis-molybdopterin guanine dinucleotide [cytosol] + 2e-06 Biotin [cytosol] + 0.005205 Calcium [cytosol] + 0.005205 Chloride [cytosol] + 0.000576 Coenzyme A [cytosol] + 2.5e-05 Co2+ [cytosol] + 0.133508 CTP [cytosol] + 0.000709 Copper [cytosol] + 0.09158 L-Cysteine [cytosol] + 0.026166 DATP [cytosol] + 0.027017 DCTP [cytosol] + 0.027017 DGTP [cytosol] + 0.026166 DTTP [cytosol] + 0.000223 Flavin adenine dinucleotide oxidized [cytosol] + 0.006715 Fe2+ [cytosol] + 0.007808 Iron (Fe3+) [cytosol] + 0.26316 L-Glutamine [cytosol] + 0.26316 L-Glutamate [cytosol] + 0.612638 Glycine [cytosol] + 0.215096 GTP [cytosol] + 48.6015 H2O [cytosol] + 0.094738 L-Histidine [cytosol] + 0.290529 L-Isoleucine [cytosol] + 0.195193 Potassium [cytosol] + 0.019456 KDO(2)-lipid IV(A) [extracellular space] + 0.450531 L-Leucine [cytosol] + 0.343161 L-Lysine [cytosol] + 0.153686 L-Methionine [cytosol] + 0.008675 Magnesium [cytosol] + 0.000223 5,10-Methylenetetrahydrofolate [cytosol] + 0.000691 Manganese [cytosol] + 7e-06 Molybdate [cytosol] + 0.013894 Two disacharide linked murein units, pentapeptide crosslinked tetrapeptide (A2pm->D-ala) (middle of chain) [periplasm] + 0.001831 Nicotinamide adenine dinucleotide [cytosol] + 0.000447 Nicotinamide adenine dinucleotide phosphate [cytosol] + 0.013013 Ammonium [cytosol] + 0.000323 Nickel [cytosol] + 0.017868 Phosphatidylethanolamine (dihexadecanoyl, n-C16:0) [cytosol] + 0.045946 Phosphatidylethanolamine (dihexadecanoyl, n-C16:0) [periplasm] + 0.054154 Phosphatidylethanolamine (dihexadec-9enoyl, n-C16:1) [cytosol] + 0.02106 Phosphatidylethanolamine (dihexadec-9enoyl, n-C16:1) [periplasm] + 0.185265 L-Phenylalanine [cytosol] + 0.000223 Protoheme [cytosol] + 0.221055 L-Proline [cytosol] + 0.000223 Pyridoxal 5'-phosphate [cytosol] + 0.000223 Riboflavin [cytosol] + 0.215792 L-Serine [cytosol] + 0.000223 Siroheme [cytosol] + 0.004338 Sulfate [cytosol] + 0.000223 5,6,7,8-Tetrahydrofolate [cytosol] + 0.000223 Thiamine diphosphate [cytosol] + 0.253687 L-Threonine [cytosol] + 0.056843 L-Tryptophan [cytosol] + 0.137896 L-Tyrosine [cytosol] + 5.5e-05 Undecaprenyl diphosphate [cytosol] + 0.144104 UTP [cytosol] + 0.423162 L-Valine [cytosol] + 0.000341 Zinc [cytosol] => 53.95 ADP [cytosol] + 53.95 H+ [cytosol] + 53.9457 Phosphate [cytosol] + 0.773903 Diphosphate [cytosol]